3-methyl-4-trans-hydroxy-2-butenal (cpd24484) in ModelSEED biochemistry

formula C5H8O2, charge 0, mass 100.0; SMILES C/C(=C\C=O)CO; InChIKey BSHDRMLUCYMQOP-GORDUTHDSA-N

Synonyms: (2E)-4-hydroxy-3-methylbut-2-enal

MetaCyc CPD-4483

Consumed in:
- Adenine + FADH2 + 3-methyl-4-trans-hydroxy-2-butenal => H2O + FAD + Zeatin (rxn23967, EC 1.5.99.12)
- Adenosine + FADH2 + 3-methyl-4-trans-hydroxy-2-butenal => H2O + FAD + trans-Zeatin riboside (rxn23971, EC 1.5.99.12)